Organism: Neisseria meningitidis serogroup B (strain ATCC BAA-335 / MC58)

Sub-pathway: malonyl-CoA from acetyl-CoA
Step 1 of 1: Acetyl-coenzyme A carboxylase carboxyl transferase subunit alpha, gene accA1 (NMB1139), UniProt Q9JRV8, EC 2.1.3.15
  N(6)-carboxybiotinyl-L-lysyl-[protein] + acetyl-CoA = N(6)-biotinyl-L-lysyl-[protein] + malonyl-CoA [RHEA:54728]
  Location: Cytoplasm
  Evidence for the pathway: by sequence model

Pathway: malonyl-CoA biosynthesis (lipid metabolism) in Neisseria meningitidis serogroup B (strain ATCC BAA-335 / MC58).
